A KEGG ortholog group

Pathways
  Ubiquitin mediated proteolysis (map04120)
  Endocytosis (map04144)
  Notch signaling pathway (map04330)
  TNF signaling pathway (map04668)
  Non-alcoholic fatty liver disease (map04932)

Diseases
  Syndromic multisystem autoimmune disease (H01232)

Functional classification
  KEGG Orthology (KO) > Brite Hierarchies > Protein families: genetic information processing > Membrane trafficking
  KEGG Orthology (KO) > Brite Hierarchies > Protein families: genetic information processing > Ubiquitin system
  Enzymes > 2. Transferases > 2.3  Acyltransferases > 2.3.2  Aminoacyltransferases > 2.3.2.26  HECT-type E3 ubiquitin transferase
  Membrane trafficking > Endocytosis > Clathrin-mediated endocytosis > Ubiquitin E3 ligases
  Ubiquitin system > Ubiquitin ligases (E3) > HECT type E3

This ortholog is E3 ubiquitin-protein ligase Itchy.
KEGG ortholog K05632
Symbol: ITCH, AIP4
EC: 2.3.2.26

Genes in model organisms
  Homo sapiens (human): ITCH
  Mus musculus (house mouse): Itch
  Rattus norvegicus (rat): Itch
  Danio rerio (zebrafish): itchb, itcha

References
  Marchese A et al. The E3 ubiquitin ligase AIP4 mediates ubiquitination and sorting of the G protein-coupled receptor CXCR4. Dev Cell 5:709-22 (2003) doi:10.1016/S1534-5807(03)00321-6
  Zhang P et al. The ubiquitin ligase itch regulates apoptosis by targeting thioredoxin-interacting protein for ubiquitin-dependent degradation. J Biol Chem 285:8869-79 (2010) doi:10.1074/jbc.M109.063321
